Curated chemical-gene interactions, Comparative Toxicogenomics Database
Organism: Chrysemys picta

Interactions in context:
- the compound binds to and results in increased activity of AR protein (PMID 33049310)
- the compound binds to and results in increased activity of ESR1 protein (PMID 33049310)

Compound: chlorpyrifos-methyl (MeSH C007031)
